MRPS17: innate immunity interactions
Curated in InnateDB. Organism: Homo sapiens.

RNF2 (RING1B) physically associates with MRPS17 (physical association). coimmunoprecipitation, epithelial cell, prostate gland, PMID 24457600